Organism: Coxiella burnetii (strain CbuK_Q154) (Coxiella burnetii (strain Q154))

Sub-pathway: heme O from protoheme
Step 1 of 1: Protoheme IX farnesyltransferase, gene cyoE (CbuK_0846), UniProt B6J736, EC 2.5.1.141
  heme b + (2E,6E)-farnesyl diphosphate + H2O = Fe(II)-heme o + diphosphate [RHEA:28070]
  Location: Cell inner membrane; Multi-pass membrane protein
  Evidence for the pathway: by sequence model

Pathway: heme O biosynthesis (porphyrin-containing compound metabolism) in Coxiella burnetii (strain CbuK_Q154) (Coxiella burnetii (strain Q154)).
